MNXR155859: Transport of 5-S-Cysteinyldopamine

Reaction: 5-S-Cysteinyldopamine (MNXM744453) [side 1] = 5-S-Cysteinyldopamine (MNXM744453) [side 2]
Mass and charge balanced. Transport between compartments.

The same reaction in each source database:
- BiGG 5CYSDOPAt (Transport of 5-S-Cysteinyldopamine): 5-S-Cysteinyldopamine [extracellular] = 5-S-Cysteinyldopamine [cytosol]
- BiGG DM_5cysdopa_c (DM 5cysdopa): 5-S-Cysteinyldopamine [model boundary] = 5-S-Cysteinyldopamine [cytosol]
- BiGG EX_5cysdopa_e (Exchange of 5-S-Cysteinyldopamine): 5-S-Cysteinyldopamine [model boundary] = 5-S-Cysteinyldopamine [extracellular]
- VMH 5CYSDOPAt: 5-S-Cysteinyldopamine [cytosol] => 5-S-Cysteinyldopamine [extracellular]
